Relations of Homo sapiens ALOX15 in Comparative Toxicogenomics Database, through Pathway Commons
This database curates links between chemicals and genes. Its gene-to-gene pairs are inferred by rule, often only because both genes are linked to the same chemical, so the cited papers may not show a direct effect.

ALOX15 catalyses a step that precedes the step catalysed by APP [PMID 23872364, 28721267].
ALOX15 changes the state of BID [PMID 23872364, 25600587]; IL1B [PMID 23355332, 23872364]; LYZ [PMID 23355332, 23872364]; PTK2 [PMID 11406566, 15574791]; TNF [PMID 23355332, 23872364].
ALOX15 controls consumption of arachidonic acid [PMID 8305483, 23872364]; linoleic acid [PMID 25786526].
ALOX15 controls expression of PPARG [PMID 20649594]; PTGS2 [PMID 20649594].
ALOX15 controls production of alpha-Artemisic acid [PMID 11406566, 15574791].
ALOX15 has its expression controlled by GATA6 [PMID 11861401]; IL4 [PMID 11861792, 15869882, 21252155, 23124025].
ALOX15 is affected by 8-(4-chlorophenylthio)-cGMP [PMID 16166323]; Honokiol [PMID 20649594]; N(alpha)-methyl-L-tryptophan [PMID 31054353]; NS-398 [PMID 10904086, 11406566, 11861401]; Resveratrol; all-trans-retinoic acid [PMID 15996861]; arachidonic acid [PMID 11861792]; aristolochic acid A [PMID 33212167]; baicalein [PMID 23238474]; benzene [PMID 33064461]; benzo[a]pyrene [PMID 27901495]; bisphenol A [PMID 31601247]; caffeic acid [PMID 10904086, 11406566, 15574791]; esculetin [PMID 30171828]; ethylparaben [PMID 37690743]; fulvestrant [PMID 31601247]; hydralazine [PMID 17183730]; lificiguat [PMID 16166323]; masoprocol; nickel atom [PMID 25583101]; ozone [PMID 35430440]; paracetamol [PMID 20100502, 26690555]; perfluorooctane-1-sulfonic acid [PMID 32219433]; perfluorooctanoic acid [PMID 32219433]; quercetin [PMID 30171828].
ALOX15 is affected by sodium arsenite [PMID 29319823]; sodium fluoride [PMID 22426295]; sulindac [PMID 10904086, 11406566]; sulindac sulfide [PMID 16166323]; sulindac sulfone [PMID 11861401, 16166323]; toluene [PMID 33064461]; triclosan [PMID 30510588]; valproic acid [PMID 17183730, 29154799]; vorinostat [PMID 15574791].